Organism: Bordetella pertussis (strain Tohama I / ATCC BAA-589 / NCTC 13251)

Sub-pathway: dimethylallyl diphosphate from (2E)-4-hydroxy-3-methylbutenyl diphosphate
Step 1 of 1: 4-hydroxy-3-methylbut-2-enyl diphosphate reductase, gene ispH (BP1237), UniProt Q7VYS2, EC 1.17.7.4
  isopentenyl diphosphate + 2 oxidized [2Fe-2S]-[ferredoxin] + H2O = (2E)-4-hydroxy-3-methylbut-2-enyl diphosphate + 2 reduced [2Fe-2S]-[ferredoxin] + 2 H(+) [RHEA:24488]
  dimethylallyl diphosphate + 2 oxidized [2Fe-2S]-[ferredoxin] + H2O = (2E)-4-hydroxy-3-methylbut-2-enyl diphosphate + 2 reduced [2Fe-2S]-[ferredoxin] + 2 H(+) [RHEA:24825]
  Cofactors: [4Fe-4S] cluster
  Evidence for the pathway: by sequence model

Pathway: dimethylallyl diphosphate biosynthesis (isoprenoid biosynthesis) in Bordetella pertussis (strain Tohama I / ATCC BAA-589 / NCTC 13251).
